Pathway: (R)-mevalonate biosynthesis
Organism: Agrotis ipsilon (Black cutworm moth)

Class: Metabolic intermediate biosynthesis

Sub-pathway: (R)-mevalonate from acetyl-CoA
Step 3 of 3: 3-hydroxy-3-methylglutaryl-coenzyme A reductase, gene HMGR, UniProt O76819, EC 1.1.1.34
  (R)-mevalonate + 2 NADP(+) + CoA = (3S)-3-hydroxy-3-methylglutaryl-CoA + 2 NADPH + 2 H(+) [RHEA:15989]
  Regulation: The activity of HMG-CoA-reductase is suppressed by exogenous mevalonate.
  Location: Endoplasmic reticulum membrane; Multi-pass membrane protein
